Rnase1 (MGI:MGI:97919)
Organism: Mus musculus
Type: Gene Ontology causal activity model

Annotated activities:
- Rnase1 acts causally upstream of or within response to bacterium [expression pattern: PMID 23012479]